Chitin degradation in Thermococcus kodakarensis (strain ATCC BAA-918 / JCM 12380 / KOD1) (Pyrococcus kodakaraensis (strain KOD1))

Class: Glycan degradation

Member: Diacetylchitobiose deacetylase, gene dac (TK1764), UniProt Q6F4N1, EC 3.5.1.136
  N,N'-diacetylchitobiose + H2O = beta-D-glucosaminyl-(1->4)-N-acetyl-D-glucosamine + acetate [RHEA:62168] PMID:15136574
  Location: Cytoplasm
  Evidence for the pathway: experimental (PMID:15136574)
Member: ADP-dependent glucose/glucosamine kinase, gene glkA (TK1110), UniProt Q5JE39, EC 2.7.1.-, 2.7.1.147
  D-glucose + ADP = D-glucose 6-phosphate + AMP + H(+) [RHEA:11460] PMID:29146530
  D-glucosamine + ADP = D-glucosamine 6-phosphate + AMP + H(+) [RHEA:62084] PMID:29146530
  Cofactors: Mg(2+)
  Location: Cytoplasm
  Function: Catalyzes the ADP-dependent phosphorylation of D-glucose to D-glucose 6-phosphate and glucosamine to glucosamine 6-phosphate. Involved in chitin degradation.
  Evidence for the pathway: experimental (PMID:29146530)
Member: Exo-beta-D-glucosaminidase, gene glmA (TK1754), UniProt Q76HN4, EC 3.2.1.-
  beta-D-glucosaminyl-(1->4)-N-acetyl-D-glucosamine + H2O = D-glucosamine + N-acetyl-D-glucosamine [RHEA:62164] PMID:15136574, PMID:28130448
  Location: Cytoplasm
  Function: Exo-type enzyme that specifically cleaves the non-reducing terminal glycosidic bond of chitooligosaccharides (PubMed:12923090, PubMed:15136574, PubMed:28130448). Catalyzes the hydrolysis of GlcN-GlcNAc to glucosamine (GlcN) and N-acetylglucosamine (GlcNAc) (PubMed:15136574, PubMed:28130448). Involved in chitin degradation (PubMed:12923090, PubMed:15136574). Can also hydrolyze reduced chitobiose (GlcN2OH) and chitooligosaccharides of various chain lengths (PubMed:12923090).
  Evidence for the pathway: experimental (PMID:12923090, PMID:15136574)
Member: Glucosamine-6-phosphate deaminase, gene glmD (TK1755), UniProt Q5JDU3, EC 3.5.99.6
  alpha-D-glucosamine 6-phosphate + H2O = beta-D-fructose 6-phosphate + NH4(+) [RHEA:12172] PMID:16199574
  Function: Catalyzes the reversible isomerization-deamination of glucosamine 6-phosphate (GlcN6P) to form fructose 6-phosphate (Fru6P) and ammonium ion. Involved in chitin degradation.
  Evidence for the pathway: experimental (PMID:16199574)
